Organism: Homo sapiens
Source: CORUM
Cell line: HeLa cells
Purification: coimmunoprecipitation; gst pull down; chromatin immunoprecipitation assay
Reference: PMID 20660480

Subunits (2):
- PPARG (peroxisome proliferator activated receptor gamma): Peroxisome proliferator-activated receptor gamma
- SIRT1 (sirtuin 1): NAD-dependent protein deacetylase sirtuin-1

Complex: PPARG-SIRT1 complex
SIRT1 and PPARG can form a stable transcription inhibiting complex that binds to the SIRT1 promoter and directly repress SIRT1 transcription. SIRT1 deacetylase activity causes resistance to cellular senescence.
Functions: nucleus; cellular response to hormone stimulus; negative regulation of DNA-templated transcription; cellular senescence
Drugs: Using luciferase reporter gene experiments in HeLa cells, it was shown that troglitazone increases the transcription repression activity of the PPARG-SIRT1 complex (PMID: 20660480).
